phosphatidate biosynthesis I (the dihydroxyacetone pathway)
GO-CAM causal activity model. Organism: Saccharomyces cerevisiae S288C.

Steps, upstream to downstream:
1. glycerone-phosphate O-acyltransferase activity, enabled by GPT2 [automatically integrated combinatorial: GO_REF:0000123]
   long-chain fatty acyl-CoA + glycerone phosphate(2-) => 1-acylglycerone 3-phosphate + coenzyme A(4-) [GO_REF:0000123]
   occurs in: cytosol [GO_REF:0000123]
   part of: phospholipid biosynthetic process [GO_REF:0000123]
   provides input for step 3 (AYR1 acylglycerone-phosphate reductase (NADP+) activity) [automatically integrated combinatorial: GO_REF:0000123]

2. glycerone-phosphate O-acyltransferase activity, enabled by SCT1 [automatically integrated combinatorial: GO_REF:0000123]
   long-chain fatty acyl-CoA + glycerone phosphate(2-) => 1-acylglycerone 3-phosphate + coenzyme A(4-) [GO_REF:0000123]
   occurs in: cytosol [GO_REF:0000123]
   part of: phospholipid biosynthetic process [GO_REF:0000123]
   provides input for step 3 (AYR1 acylglycerone-phosphate reductase (NADP+) activity) [automatically integrated combinatorial: GO_REF:0000123]

3. acylglycerone-phosphate reductase (NADP+) activity, enabled by AYR1 [automatically integrated combinatorial: GO_REF:0000123]
   1-acylglycerone 3-phosphate + NADPH(4-) => hydron + 1-acyl-sn-glycerol 3-phosphate + NADP(3-) [GO_REF:0000123]
   occurs in: cytosol [GO_REF:0000123]
   part of: phospholipid biosynthetic process [GO_REF:0000123]
   provides input for step 4 (SLC1 1-acylglycerol-3-phosphate O-acyltransferase activity) [automatically integrated combinatorial: GO_REF:0000123]

4. 1-acylglycerol-3-phosphate O-acyltransferase activity, enabled by SLC1 [automatically integrated combinatorial: GO_REF:0000123]
   1-acyl-sn-glycerol 3-phosphate + acyl-CoA => 1,2-diacyl-sn-glycerol 3-phosphate + coenzyme A(4-) [GO_REF:0000123]
   occurs in: cytosol [GO_REF:0000123]
   part of: phospholipid biosynthetic process [GO_REF:0000123]

Gene products: AYR1, GPT2, SCT1, SLC1